References for The Dual Ion Channel/Conductor (DICC) Family (TC 1.D.242)
============================================================

Ma, H., Y. Xia, Z. Wang, T. Xu, G.P. Simon, and H. Wang. (2023). Dual-Channel-Ion Conductor Membrane for Low-Energy Lithium Extraction. Environ Sci Technol 57: 17246-17255.